Automatic matches of the figure's words to Homo sapiens gene names (unchecked): HGF, ERBB2, STAT5B, IMPACT

Caption: hTid-1 in the regulation of cancer-associated proteins. A hTid-1enhances the attachment of pVHL with HIF-1α which increases the attachment of poly-ubiquitin chains to HIF-1α, and its subsequent degradation via the proteasomal pathway. B hTid-1 interacts with both Wild-Type and mutant p53, causing the translocation of p53 into the mitochondria and subsequent apoptosis via the intrinsic pathway. C Upon HGF stimulation, hTid-1 interacts with the Met protein causing its dissociation from the Met Receptor, and an increase in cellular proliferation. D hTid-1 along with CHIP causes the degradation of ErBb2. E hTid-1 interacts with STAT5b and stops cell growth
Paper: Putting human Tid-1 in context: an insight into its role in the cell and in different disease states. Sagarika Banerjee, et al. Cell Commun Signal. 2022;20:109. PMC9297570, F4
Pathway figure: Putting human Tid-1 in context: an insight into its role in the cell and in different disease states
